Organism: Rattus norvegicus
Source: CORUM 5.0

Subunits:
Bcl2l1
Dnm1l

Complex: Bcl2l1-Dnm1l complex